One subsystem of OptFlux repository model iAbaylyiV4, a genome-scale metabolic model of Acinetobacter baylyi ADP1: 2 reactions and 3 genes.
The model file names no subsystems; reactions are grouped by the subsystem or pathway that their identifiers have in BiGG, VMH, KEGG or MetaCyc, so a group may be only a fragment of its pathway.

1. amp nucleotidase
   amp + h2o => phosphate + adenosine  (cytosol)
   Genes: ACIAD_RS00065 or surE

2. adenosine deaminase
   adenosine + h2o => nh4+ + inosine  (cytosol)
   Genes: ACIAD_RS05730

Subsystem: purine nucleotides degradation II (aerobic)